SynGO synapse annotation of Rpl12
GO-CAM causal activity model. Organism: Mus musculus.
Rationale: 14/5/2018 Pim rule: NAS_CPLX_1 rationale: Polyribosomes are present in dendritic spines (PMID:12165474, electron microscopy). RL12 is a generally accepted constituent of the ribosome. No functions of RL12 are known independent from the ribosomal complex. Inference to term 'ribosome (GO:0005840)' part_of 'postsynapse (GO:0098794)' is trivial. C_ref CC: PMID:12165474 (dendritic spine head) P_inf CC: SynGO ID #3136 P_inf CC additional: - Biesemann et al.(2014), PMID:24413018, TableS1, prep:synapse - Bayes et al.(2012), PMID:23071613, TableS1, prep:psd - Collins et al.(2006), PMID:16635246, consensus, prep:psd - Distler et al.(2014), PMID:25211037, Table S1, prep:synapse" Complex membership: RL12 protein is a fixed member of the 60S ribosomal subunit complex. - Shown in crystal structure (PMID:28138070, see Fig.1, name: ul11) - GO annotations to 'structural constituent of ribosome' (ISO and IEA). Experimental description: "In-depth protein profiling of the postsynaptic density from mouse hippocampus using data-independent acquisition proteomics."

Annotated activities:
1. activity of Rpl12 [PMID 25211037]
   occurs in: ribosome (part of postsynapse) [PMID 25211037]

Gene products: Rpl12